# RPL14
Organism: Homo sapiens
Identifier: P50914
Protein name: Large ribosomal subunit protein eL14

Regulation collected from pathway and interaction resources:
1. MAP3K1 (Mitogen-activated protein kinase kinase kinase 1) acts on RPL14 [PhosphoPoint, SPIKE; PMID 14743216, 17145710]
2. MAP3K14 (Mitogen-activated protein kinase kinase kinase 14) acts on RPL14 [PhosphoPoint, SPIKE; PMID 14743216, 17145710]
3. Signalling regulators without a cited paper, each activates RPL14: EIF5B, EIF6 [Wang]
4. ESR1 (Estrogen receptor) regulates transcription of RPL14 [HTRIdb; PMID 18414489]
5. Binding partners, no direction known: PHLDA1 [HPRD, Lit-BM-17, SPIKE; PMID 11369516, 16189514]; RPL11 [HINT, Wang; PMID 33961781, 35271311]; RPL18A [HINT, Wang; PMID 23636399, 25901680, 25957688, 27665925, 29143818, 31080011, 31160784, 32268098, 32601485, 32669547, 32680882, 32687489, 33009412, 33479117, 33961781, 35674491, 36259929, 36302773, 36909531, 37020024, 37410842, 37491604, 37992713, 38227611, 38383785, 38383789]; RPL4 [HINT, IntAct, Wang; PMID 33961781, 35271311, 30021884]; RPL6 [HINT, Wang; PMID 23636399, 25901680, 25957688, 27665925, 29143818, 31080011, 31160784, 32268098, 32601485, 32669547, 32680882, 32687489, 33009412, 33479117, 33961781, 35674491, 36259929, 36302773, 36909531, 37020024, 37410842, 37491604, 37992713, 38227611, 38383785, 38383789]

Intercellular roles and location: ecm, intracellular, transmembrane